Compound: cis-2-Methyl-5-isopropylhexa-2,5-dienoic acid
KEGG compound C11944

[Properties]
* Formula: C10H16O2
* Exact mass: 168.1150
* Mol weight: 168.23

[Reactions]
* (Z)-2-Methyl-5-isopropylhexa-2,5-dienal + NAD+ + H2O <=> cis-2-Methyl-5-isopropylhexa-2,5-dienoic acid + NADH + H+ (R06407, EC 1.2.1.-)
* cis-2-Methyl-5-isopropylhexa-2,5-dienoic acid + ATP + CoA <=> cis-2-Methyl-5-isopropylhexa-2,5-dienoyl-CoA + AMP + Diphosphate (R06409, EC 6.2.1.-)

[Pathways]
* Pinene, camphor and geraniol degradation (map00907)

[Classification]
* Lipids > PR  Prenol lipids > PR01 Isoprenoids > PR0102 C10 isoprenoids (monoterpenes) > PR010202 Irregular acyclic monoterpenoids

[Cross-references]
* CAS: 65860-56-2
* PubChem: 14105
* ChEBI: 23285
* J-GLOBAL: J2.725.401B
